GPCR-mediated proinflammatory signaling via signalosomes and endosomes
Subcellular hot spots of GPCR signaling promote vascular inflammation. Cierra A. Birch, et al. Curr Opin Endocr Metab Res. 2021 Feb;16:37-42. PMC7431397, F2

GPCR-mediated proinflammatory signaling via signalosomes and endosomes. Upon activation, some GPCRs signal via Gq, PKC, and β-arrestins to promote CARMA3 phosphorylation, which triggers the assembly of CARMA3-BCL10-MALT1 (CBM) signalosomes. These complexes recruit other signaling components and ultimately lead to phosphorylation and nuclear translocation of the transcription factor NFκB. The MALT1 protease activity of the complex can cleave the microtubule stabilizing deubiquitinase cylindromatosis (CYLD), resulting in endothelial barrier disruption. A subset of other GPCRs trigger ubiquitin-driven p38 proinflammatory signaling from endosomes through a noncanonical pathway mediated by transforming growth factor-β activating protein binding protein-1 (TAB1) and TAB2. Ubiquitin-induced p38 MAPK signaling promotes endothelial barrier disruption.

Candidate Homo sapiens genes, from OCR of the figure and alias matching: MALT1, BCL10, CYLD, TAB2, TAB1
